Organism: Homo sapiens
Source: DisGeNet, disease

Members (4):
- AMTN, FAM83H, ITGB6, SLC24A4

Category: Amelogenesis Imperfecta, Type III